MNXR191244: dATP:D-hexose 6-phosphotransferase

Reaction: D-sorbitol 6-phosphate (MNXM1104463) + H(+) (MNXM1) + dADP (MNXM735047) = dATP (MNXM286) + D-sorbitol (MNXM736685)
Mass and charge balanced.
Compounds:
- D-sorbitol 6-phosphate (MNXM1104463; chebi:60084), C6H13O9P, charge -2, SMILES O=P([O-])([O-])OC[C@@H](O)[C@@H](O)[C@H](O)[C@@H](O)CO
- H(+) (MNXM1; mnx:PROTON), H, charge 1, SMILES [H+]
- dADP (MNXM735047; chebi:57667), C10H12N5O9P2, charge -3, SMILES NC1=NC=NC2=C1N=CN2[C@H]1C[C@H](O)[C@@H](COP(=O)([O-])OP(=O)([O-])[O-])O1
- dATP (MNXM286; chebi:61404), C10H12N5O12P3, charge -4, SMILES NC1=NC=NC2=C1N=CN2[C@H]1C[C@H](O)[C@@H](COP(=O)([O-])OP(=O)([O-])OP(=O)([O-])[O-])O1
- D-sorbitol (MNXM736685; chebi:17924), C6H14O6, charge 0, SMILES OC[C@@H](O)[C@@H](O)[C@H](O)[C@@H](O)CO
EC numbers: 2.7.1.1 (hexokinase)

The same reaction in each source database:
- KEGG R02868 (dATP:D-hexose 6-phosphotransferase): dATP + D-Sorbitol <=> dADP + Sorbitol 6-phosphate
